an (8S)-8-methyl-3-oxodecanoyl-[acp] (cpd48547) in ModelSEED biochemistry

formula C25H44N3O10PR2S, charge 0; SMILES *[NH2+][C@@H](COP(=O)([O-])OCC(C)(C)[C@@H](O)C(=O)NCCC(=O)NCCSC(=O)CC(=O)CCCC[C@@H](C)CC)C(*)=O

MetaCyc 8-Methyl-3-Oxo-Decanoyl-ACPs

Formed in:
- Malonyl-acyl-carrierprotein- + a (6S)-6-methyloctanoyl-[acp] <=> CO2 + ACP + an (8S)-8-methyl-3-oxodecanoyl-[acp] (rxn57405)
- NADP + a (3R,8S)-3-hydroxy-8-methyldecanoyl-[acp] <=> NADPH + H+ + an (8S)-8-methyl-3-oxodecanoyl-[acp] (rxn57687)